Microplastics (part 2 of 3)
Mus musculus, Comparative Toxicogenomics Database, MeSH D000080545

- [Polystyrenes results in increased abundance of Microplastics] which results in decreased expression of IL10 mRNA (PMID 39532264)
- [Polystyrenes results in increased abundance of Microplastics] which results in decreased expression of IL13 mRNA (PMID 39532264)
- [Microplastics results in increased abundance of Polystyrenes analog] which results in increased expression of IL1B protein (PMID 39053876)
- [Polypropylenes results in increased abundance of Microplastics] which results in increased expression of IL1B protein (PMID 40042913)
- [Polystyrenes results in increased abundance of Microplastics] which results in increased expression of IL1B mRNA (PMID 39864238)
- [Microplastics results in increased abundance of Polystyrenes] which results in decreased expression of IL1R1 mRNA (PMID 36167205)
- [Polystyrenes results in increased abundance of Microplastics] which results in decreased expression of IL4 mRNA (PMID 39532264)
- [Polystyrenes results in increased abundance of Microplastics] which results in decreased expression of IL4 protein (PMID 39532264)
- [[Microplastics results in increased abundance of [Polyvinyl Chloride co-treated with Polyethylene]] co-treated with [lead acetate results in increased abundance of Lead]] results in increased expression of IL6 protein (PMID 38180308)
- [Polystyrenes results in increased abundance of Microplastics] which results in increased expression of IL6 mRNA (PMID 39532264, 39864238)
- [Microplastics results in increased abundance of Polystyrenes] which results in decreased expression of INHBC mRNA (PMID 36167205)
- [Microplastics results in increased abundance of Polystyrenes] which results in decreased expression of INTS5 mRNA (PMID 36167205)
- [Microplastics results in increased abundance of Polystyrenes] which results in increased expression of IP6K2 mRNA (PMID 36167205)
- [Microplastics results in increased abundance of Polystyrenes] which results in increased expression of IRS2 mRNA (PMID 36167205)
- [Microplastics results in increased abundance of Polystyrenes] which results in decreased expression of JUN mRNA (PMID 36167205)
- [Microplastics results in increased abundance of Polystyrenes] which results in increased expression of KCNA2 mRNA (PMID 36167205)
- [[Microplastics results in increased abundance of [Polyvinyl Chloride co-treated with Polyethylene]] co-treated with [lead acetate results in increased abundance of Lead]] results in increased expression of KEAP1 mRNA (PMID 38180308)
- [[Microplastics results in increased abundance of [Polyvinyl Chloride co-treated with Polyethylene]] co-treated with [lead acetate results in increased abundance of Lead]] results in increased expression of KEAP1 protein (PMID 38180308)
- [Microplastics results in increased abundance of [Polyvinyl Chloride co-treated with Polyethylene]] promotes the reaction [[lead acetate results in increased abundance of Lead] which results in increased expression of KEAP1 mRNA] (PMID 38180308)
- [Microplastics results in increased abundance of [Polyvinyl Chloride co-treated with Polyethylene]] promotes the reaction [[lead acetate results in increased abundance of Lead] which results in increased expression of KEAP1 protein] (PMID 38180308)
- [Microplastics results in increased abundance of Polystyrenes] which results in increased expression of KHNYN mRNA (PMID 36167205)
- [Microplastics results in increased abundance of Polystyrenes analog] which results in decreased expression of KL protein (PMID 39053876)
- [Microplastics results in increased abundance of Polystyrenes] which results in decreased expression of KL protein (PMID 39053876)
- [Microplastics results in increased abundance of Polystyrenes] which results in increased expression of KLHDC7A mRNA (PMID 36167205)
- [Microplastics results in increased abundance of Polystyrenes] which results in increased expression of KLHL24 mRNA (PMID 36167205)
- [Microplastics results in increased abundance of Polystyrenes] which results in decreased expression of KTI12 mRNA (PMID 36167205)
- [Microplastics results in increased abundance of Polystyrenes] which results in increased expression of LIMA1 mRNA (PMID 36167205)
- [Microplastics results in increased abundance of Polystyrenes] which results in increased expression of LIMD2 mRNA (PMID 36167205)
- [Microplastics results in increased abundance of Polystyrenes] which results in decreased expression of LYSMD3 mRNA (PMID 36167205)
- [Microplastics results in increased abundance of Polystyrenes] which results in decreased expression of MAL2 mRNA (PMID 36167205)
- [Microplastics results in increased abundance of Polystyrenes] which results in decreased expression of MANF mRNA (PMID 36167205)
- [Polystyrenes results in increased abundance of Microplastics] which results in increased lipidation of and results in increased localization of MAP1LC3B protein (PMID 39532264)
- [[Polystyrenes results in increased abundance of Microplastics] which co-treated with Diethylhexyl Phthalate] results in increased expression of MARS2 mRNA (PMID 36174316)
- [Microplastics results in increased abundance of Polystyrenes] which results in decreased expression of MCFD2 mRNA (PMID 36167205)
- [Microplastics results in increased abundance of Polystyrenes] which results in increased expression of MIEN1 mRNA (PMID 36167205)
- [Microplastics results in increased abundance of Polystyrenes] which results in increased expression of MMAB mRNA (PMID 36167205)
- [Microplastics results in increased abundance of Polystyrenes] which results in decreased expression of MME mRNA (PMID 36167205)
- [Microplastics results in increased abundance of Polystyrenes] which results in increased expression of MPEG1 mRNA (PMID 36167205)
- [Microplastics results in increased abundance of Polystyrenes] which results in increased expression of MRPS5 mRNA (PMID 36167205)
- [Microplastics results in increased abundance of Polystyrenes] which results in increased expression of MUC1 protein (PMID 39967350)
- [Microplastics results in increased abundance of Polystyrenes] which results in decreased expression of MUC2 protein (PMID 39967350)
- [Polyethylenes results in increased abundance of Microplastics] which results in increased expression of MUC2 mRNA (PMID 40042913)
- [Microplastics results in increased abundance of Polystyrenes] which results in increased expression of MYCL mRNA (PMID 36167205)
- [Microplastics results in increased abundance of Polystyrenes] which results in increased expression of MYH9 mRNA (PMID 36167205)
- [Polypropylenes results in increased abundance of Microplastics] which results in increased expression of MYLK protein (PMID 40042913)
- [Microplastics results in increased abundance of Polystyrenes] which results in increased expression of NCF1 mRNA (PMID 36167205)
- [Polystyrenes results in increased abundance of Microplastics] which results in increased expression of NCOA4 protein (PMID 39532264)
- [Microplastics results in increased abundance of Polystyrenes] which results in decreased expression of ND1 mRNA (PMID 36167205)
- [Microplastics results in increased abundance of Polystyrenes] which results in decreased expression of ND2 mRNA (PMID 36167205)
- [Microplastics results in increased abundance of Polystyrenes] which results in decreased expression of ND4 mRNA (PMID 36167205)
- [Microplastics results in increased abundance of Polystyrenes] which results in decreased expression of ND5 mRNA (PMID 36167205)
- [Microplastics results in increased abundance of Polystyrenes] which results in decreased expression of ND6 mRNA (PMID 36167205)
- [Microplastics results in increased abundance of Polystyrenes] which results in decreased expression of NDUFAF4 mRNA (PMID 36167205)
- [Microplastics results in increased abundance of Polystyrenes] which results in increased expression of NDUFC2 mRNA (PMID 36167205)
- [Microplastics results in increased abundance of Polystyrenes] which results in decreased expression of NEDD4L mRNA (PMID 36167205)
- [[Microplastics results in increased abundance of [Polyvinyl Chloride co-treated with Polyethylene]] co-treated with [lead acetate results in increased abundance of Lead]] results in decreased expression of NFE2L2 protein (PMID 38180308)
- [[Microplastics results in increased abundance of [Polyvinyl Chloride co-treated with Polyethylene]] co-treated with [lead acetate results in increased abundance of Lead]] results in increased expression of NFE2L2 mRNA (PMID 38180308)
- [Microplastics results in increased abundance of [Polyvinyl Chloride co-treated with Polyethylene]] promotes the reaction [[lead acetate results in increased abundance of Lead] which results in increased expression of NFE2L2 mRNA] (PMID 38180308)
- [Polystyrenes results in increased abundance of Microplastics] which results in increased expression of NFE2L2 protein (PMID 39864238)
- [Microplastics results in increased abundance of Polystyrenes] which results in increased expression of NFIX mRNA (PMID 36167205)
- [Microplastics results in increased abundance of Polystyrenes] which results in increased expression of NHSL3 mRNA (PMID 36167205)
- [Microplastics results in increased abundance of Polystyrenes] which results in decreased expression of NOP16 mRNA (PMID 36167205)
- [Microplastics results in increased abundance of Polystyrenes] which results in decreased expression of NOP2 mRNA (PMID 36167205)
- [Microplastics results in increased abundance of Polystyrenes] which results in decreased expression of NOP56 mRNA (PMID 36167205)
- [Microplastics results in increased abundance of Polystyrenes] which results in decreased expression of NOP58 mRNA (PMID 36167205)
- [Polystyrenes results in increased abundance of Microplastics] which results in increased expression of NOS2 mRNA (PMID 39532264)
- [Polystyrenes results in increased abundance of Microplastics] which results in increased expression of NOX1 mRNA (PMID 39532264)
- [Microplastics results in increased abundance of Polystyrenes] which results in increased expression of NPC1 mRNA (PMID 36167205)
- [Microplastics results in increased abundance of Polystyrenes] which results in increased expression of NR1D1 mRNA (PMID 36167205)
- [Microplastics results in increased abundance of Polystyrenes] which results in increased expression of OCLN mRNA (PMID 36167205)
- [Polypropylenes results in increased abundance of Microplastics] which results in decreased expression of OCLN mRNA (PMID 40042913)
- [Microplastics results in increased abundance of Polystyrenes] which results in decreased expression of ODC1 mRNA (PMID 36167205)
- [Microplastics results in increased abundance of Polystyrenes] which results in decreased expression of P4HA1 mRNA (PMID 36167205)
- [Microplastics results in increased abundance of Polystyrenes] which results in increased expression of PAOX mRNA (PMID 36167205)
- [Microplastics results in increased abundance of Polystyrenes] which results in decreased expression of PAQR9 mRNA (PMID 36167205)
- [Microplastics results in increased abundance of Polystyrenes] which results in decreased expression of PDIA3 mRNA (PMID 36167205)
- [Microplastics results in increased abundance of Polystyrenes] which results in decreased expression of PDIA4 mRNA (PMID 36167205)
- [Microplastics results in increased abundance of Polystyrenes] which results in increased expression of PDZK1 mRNA (PMID 36167205)
- [Microplastics results in increased abundance of Polystyrenes] which results in increased expression of PFDN1 mRNA (PMID 36167205)
- [Microplastics results in increased abundance of Polystyrenes] which results in increased expression of PFDN2 mRNA (PMID 36167205)
- [Microplastics results in increased abundance of Polystyrenes] which results in decreased expression of PIK3R1 mRNA (PMID 36167205)
- [Microplastics results in increased abundance of Polystyrenes] which results in increased expression of PLEKHG6 mRNA (PMID 36167205)
- [Microplastics results in increased abundance of Polystyrenes] which results in decreased expression of PPAN mRNA (PMID 36167205)
- 3-(4-methylphenylsulfonyl)-2-propenenitrile inhibits the reaction [Microplastics results in decreased expression of PPARG mRNA] (PMID 39608439)
- [Microplastics results in increased abundance of Polystyrenes] which results in increased expression of PPARGC1B mRNA (PMID 36167205)
- [Microplastics results in increased abundance of Polystyrenes] which results in increased expression of PPM1K mRNA (PMID 36167205)
- [Microplastics results in increased abundance of Polystyrenes] which results in decreased expression of PPP1R3B mRNA (PMID 36167205)
- [Polystyrenes results in increased abundance of Microplastics] which results in increased expression of PTGS2 mRNA (PMID 39532264)
- [Polystyrenes results in increased abundance of Microplastics] which results in increased expression of PTGS2 protein (PMID 39532264, 39864238)
- [Microplastics results in increased abundance of Polystyrenes] which results in increased expression of RASA3 mRNA (PMID 36167205)
- [Microplastics results in increased abundance of Polystyrenes] which results in decreased expression of RCAN1 mRNA (PMID 36167205)
- 3-(4-methylphenylsulfonyl)-2-propenenitrile inhibits the reaction [Microplastics results in increased phosphorylation of RELA protein] (PMID 39608439)
- [[Microplastics results in increased abundance of [Polyvinyl Chloride co-treated with Polyethylene]] co-treated with [lead acetate results in increased abundance of Lead]] results in increased phosphorylation of RELA protein (PMID 38180308)
- [Microplastics results in increased abundance of [Polyvinyl Chloride co-treated with Polyethylene]] promotes the reaction [[lead acetate results in increased abundance of Lead] which results in increased phosphorylation of RELA protein] (PMID 38180308)
- [Microplastics results in increased abundance of Polystyrenes] which results in decreased expression of RETSAT mRNA (PMID 36167205)
- [Microplastics results in increased abundance of Polystyrenes] which results in increased expression of RNF125 mRNA (PMID 36167205)
- [Microplastics results in increased abundance of Polystyrenes] which results in increased expression of RNF152 mRNA (PMID 36167205)
- [Microplastics results in increased abundance of Polystyrenes] which results in decreased expression of RPL12 mRNA (PMID 36167205)
- [Microplastics results in increased abundance of Polystyrenes] which results in decreased expression of RPL26 mRNA (PMID 36167205)
- [Microplastics results in increased abundance of Polystyrenes] which results in decreased expression of RPL29 mRNA (PMID 36167205)
- [Microplastics results in increased abundance of Polystyrenes] which results in decreased expression of RPL39 mRNA (PMID 36167205)
- [Microplastics results in increased abundance of Polystyrenes] which results in decreased expression of RPS12 mRNA (PMID 36167205)
- [Microplastics results in increased abundance of Polystyrenes] which results in decreased expression of RPS12-PS3 mRNA (PMID 36167205)
- [Microplastics results in increased abundance of Polystyrenes] which results in decreased expression of RPS15A mRNA (PMID 36167205)
- [Microplastics results in increased abundance of Polystyrenes] which results in increased expression of RPS27A mRNA (PMID 36167205)
- [Microplastics results in increased abundance of Polystyrenes] which results in decreased expression of RPS27RT mRNA (PMID 36167205)
- [Microplastics results in increased abundance of Polystyrenes] which results in decreased expression of RPS7 mRNA (PMID 36167205)
- 3-(4-methylphenylsulfonyl)-2-propenenitrile inhibits the reaction [Microplastics results in decreased expression of RUNX2 mRNA] (PMID 39608439)
- [Polystyrenes results in increased abundance of Microplastics] which results in increased expression of SCD1 mRNA (PMID 39864238)
- [Microplastics results in increased abundance of Polystyrenes] which results in increased expression of SDC3 mRNA (PMID 36167205)
- [Microplastics results in increased abundance of Polystyrenes] which results in decreased expression of SDF2L1 mRNA (PMID 36167205)
- [Microplastics results in increased abundance of Polystyrenes] which results in increased expression of SERF2 mRNA (PMID 36167205)
- [Microplastics results in increased abundance of Polystyrenes] which results in decreased expression of SERP1 mRNA (PMID 36167205)
- [Microplastics results in increased abundance of Polystyrenes] which results in increased expression of SGMS2 mRNA (PMID 36167205)
- [Microplastics results in increased abundance of Polystyrenes] which results in decreased expression of SHLD2 mRNA (PMID 36167205)
- [Microplastics results in increased abundance of Polystyrenes] which results in increased expression of SIGLEC1 mRNA (PMID 36167205)
- [Microplastics results in increased abundance of Polystyrenes] which results in decreased expression of SLC10A2 mRNA (PMID 36167205)
- [Microplastics results in increased abundance of Polystyrenes] which results in increased expression of SLC15A3 mRNA (PMID 36167205)
- [Microplastics results in increased abundance of Polystyrenes] which results in decreased expression of SLC16A1 mRNA (PMID 36167205)
- [Microplastics results in increased abundance of Polystyrenes] which results in decreased expression of SLC16A5 mRNA (PMID 36167205)
- [[Polystyrenes results in increased abundance of Microplastics] which co-treated with Diethylhexyl Phthalate] results in decreased expression of SLC22A5 mRNA (PMID 36174316)
- [Microplastics results in increased abundance of Polystyrenes] which results in decreased expression of SLC35G1 mRNA (PMID 36167205)
- [Microplastics results in increased abundance of Polystyrenes] which results in increased expression of SLC38A3 mRNA (PMID 36167205)
- [Polystyrenes results in increased abundance of Microplastics] which results in decreased expression of SLC7A11 mRNA (PMID 39532264)
- [Polystyrenes results in increased abundance of Microplastics] which results in decreased expression of SLC7A11 protein (PMID 39532264)
- [Microplastics results in increased abundance of Polystyrenes] which results in increased expression of SLC7A2 mRNA (PMID 36167205)
- [Microplastics results in increased abundance of Polystyrenes] which results in increased expression of SLC8B1 mRNA (PMID 36167205)
- [Microplastics results in increased abundance of Polystyrenes] which results in increased expression of SORBS1 mRNA (PMID 36167205)
- [Microplastics results in increased abundance of Polystyrenes] which results in increased expression of SORBS3 mRNA (PMID 36167205)
- 3-(4-methylphenylsulfonyl)-2-propenenitrile inhibits the reaction [Microplastics results in decreased expression of SP7 mRNA] (PMID 39608439)
- [Microplastics results in increased abundance of Polystyrenes] which results in increased expression of SPATA2L mRNA (PMID 36167205)
- [Microplastics results in increased abundance of Polystyrenes] which results in increased expression of SPNS2 mRNA (PMID 36167205)
- [Polystyrenes results in increased abundance of Microplastics] which results in decreased expression of SQSTM1 protein (PMID 39532264)
- [Microplastics results in increased abundance of Polystyrenes] which results in increased expression of SRSF5 mRNA (PMID 36167205)
- [cyanoginosin LR co-treated with Microplastics] results in decreased expression of STAR mRNA (PMID 37848122)
- [Microplastics results in increased abundance of Polystyrenes] which results in increased expression of SVIL mRNA (PMID 36167205)
- [Microplastics results in increased abundance of Polystyrenes] which results in increased expression of TAF15 mRNA (PMID 36167205)
- [Microplastics results in increased abundance of Polystyrenes analog] which results in increased expression of TGFB1 protein (PMID 39053876)
- [Microplastics results in increased abundance of Polystyrenes] which results in increased expression of TGFB1 protein (PMID 39053876)
- [Microplastics results in increased abundance of Polystyrenes] which results in increased expression of THEMIS2 mRNA (PMID 36167205)
- [Polyethylenes results in increased abundance of Microplastics] which results in decreased expression of TJP1 mRNA (PMID 40042913)
- [Polypropylenes results in increased abundance of Microplastics] which results in decreased expression of TJP1 mRNA (PMID 40042913)
- [[Polystyrenes results in increased abundance of Microplastics] which co-treated with Diethylhexyl Phthalate] results in decreased expression of TJP1 protein (PMID 36174316)
- [Microplastics results in increased abundance of Polystyrenes] which results in decreased expression of TMC7 mRNA (PMID 36167205)
- [Microplastics results in increased abundance of Polystyrenes] which results in decreased expression of TMEM254 mRNA (PMID 36167205)
- [Microplastics results in increased abundance of Polystyrenes] which results in decreased expression of TMEM37 mRNA (PMID 36167205)
- 3-(4-methylphenylsulfonyl)-2-propenenitrile inhibits the reaction [Microplastics results in increased expression of TNF protein] (PMID 39608439)
- [Microplastics results in increased abundance of Polystyrenes analog] which results in increased expression of TNF protein (PMID 39053876)
- [Microplastics results in increased abundance of Polystyrenes] which results in increased expression of TNF protein (PMID 39053876)
- [[Microplastics results in increased abundance of [Polyvinyl Chloride co-treated with Polyethylene]] co-treated with [lead acetate results in increased abundance of Lead]] results in increased expression of TNF protein (PMID 38180308)
- [Polypropylenes results in increased abundance of Microplastics] which results in increased expression of TNF protein (PMID 40042913)
- [Polystyrenes results in increased abundance of Microplastics] which results in increased expression of TNF mRNA (PMID 39864238)
- [Polystyrenes results in increased abundance of Microplastics] which results in increased expression of TNF protein (PMID 39532264)
- 3-(4-methylphenylsulfonyl)-2-propenenitrile inhibits the reaction [Microplastics results in increased expression of TNFSF11 mRNA] (PMID 39608439)
- 3-(4-methylphenylsulfonyl)-2-propenenitrile inhibits the reaction [Microplastics results in increased expression of TNFSF11 protein] (PMID 39608439)
- [Microplastics results in increased abundance of Polystyrenes] which results in increased expression of TNS3 mRNA (PMID 36167205)
- [Microplastics results in increased abundance of Polystyrenes] which results in decreased expression of TRF mRNA (PMID 36167205)
- [Microplastics results in increased abundance of Polystyrenes] which results in increased expression of TRIM14 mRNA (PMID 36167205)
- [Microplastics results in increased abundance of Polystyrenes] which results in decreased expression of TRIM24 mRNA (PMID 36167205)
- [Microplastics results in increased abundance of Polystyrenes] which results in decreased expression of TRIM27 mRNA (PMID 36167205)
- [Microplastics results in increased abundance of Polystyrenes] which results in decreased expression of TSKU mRNA (PMID 36167205)
- [Microplastics results in increased abundance of Polystyrenes] which results in decreased expression of TTPA mRNA (PMID 36167205)
- [Microplastics results in increased abundance of Polystyrenes] which results in increased expression of UGT1A7C mRNA (PMID 36167205)
- [Microplastics results in increased abundance of Polystyrenes] which results in decreased expression of USPL1 mRNA (PMID 36167205)
- [Microplastics results in increased abundance of Polystyrenes] which results in decreased expression of UTP4 mRNA (PMID 36167205)
- [Microplastics results in increased abundance of Polystyrenes] which results in increased expression of and results in increased secretion of VCAM1 protein (PMID 39265698)
- [Microplastics results in increased abundance of Polystyrenes analog] which results in increased expression of VIM protein (PMID 39053876)
- [Microplastics results in increased abundance of Polystyrenes] which results in increased expression of VIM protein (PMID 39053876)
- [Microplastics results in increased abundance of Polystyrenes] which results in decreased expression of VNN1 mRNA (PMID 36167205)
- [Microplastics results in increased abundance of Polystyrenes] which results in decreased expression of WNT10A mRNA (PMID 39053876)
- [Microplastics results in increased abundance of Polystyrenes] which results in increased expression of WNT10B mRNA (PMID 39053876)
- [Microplastics results in increased abundance of Polystyrenes analog] which results in increased expression of WNT16 mRNA (PMID 39053876)
- [Microplastics results in increased abundance of Polystyrenes analog] which results in increased expression of WNT2 mRNA (PMID 39053876)
- [Microplastics results in increased abundance of Polystyrenes analog] which results in increased expression of WNT2B mRNA (PMID 39053876)
- [Microplastics results in increased abundance of Polystyrenes analog] which results in decreased expression of WNT3A mRNA (PMID 39053876)
- [Microplastics results in increased abundance of Polystyrenes] which results in decreased expression of WNT3A mRNA (PMID 39053876)
- [Microplastics results in increased abundance of Polystyrenes analog] which results in increased expression of WNT4 mRNA (PMID 39053876)
- [Microplastics results in increased abundance of Polystyrenes analog] which results in increased expression of WNT4 protein (PMID 39053876)
